Reaction: an archeal dolichol phosphate (MNXM1106790) + an [H. volcanii protein]-L-asparagine-[tetrasaccharide] (MNXM148055) + H(+) (MNXM1) = methyl-O-4-beta-D-glucuronosyl-(1->4)-alpha-D-galacturonosyl-(1->4)-beta-D-glucuronosyl-(1->4)-alpha-D-glucosyl-(C55 omega-saturated dolichyl phosphate) (MNXM147526) + L-asparagine residue (MNXM7711)
Mass and charge balanced.
Compounds:
- an archeal dolichol phosphate (MNXM1106790; metacycM:Archeal-Dolichol-P), C55H93O4P, charge -2, SMILES C/C(=C/CC/C(C)=C\CC/C(C)=C\CC/C(C)=C\CCC(C)CCOP(=O)([O-])[O-])CC/C=C(/C)CC/C=C(/C)CC/C=C(/C)CC/C=C(\C)CC/C=C(\C)CCCC(C)C
- an [H. volcanii protein]-L-asparagine-[tetrasaccharide] (MNXM148055; metacycM:N-tetrasaccharide-protein-H-volcanii), C29H39N2O25*2, charge -3, SMILES [*]N[C@@H](CC(=O)N[C@@H]1O[C@H](CO)[C@@H](O[C@@H]2O[C@H](C(=O)[O-])[C@@H](O[C@H]3O[C@H](C(=O)[O-])[C@H](O[C@@H]4O[C@H](C(=O)[O-])[C@@H](OC)[C@H](O)[C@H]4O)[C@H](O)[C@H]3O)[C@H](O)[C@H]2O)[C@H](O)[C@H]1O)C([*])=O
- H(+) (MNXM1; mnx:PROTON), H, charge 1, SMILES [H+]
- methyl-O-4-beta-D-glucuronosyl-(1->4)-alpha-D-galacturonosyl-(1->4)-beta-D-glucuronosyl-(1->4)-alpha-D-glucosyl-(C55 omega-saturated dolichyl phosphate) (MNXM147526; metacycM:CPD-17889), C80H127O27P, charge -4, SMILES CO[C@H]1[C@H](O)[C@@H](O)[C@H](O[C@@H]2[C@H](O)[C@@H](O)[C@@H](O[C@H]3[C@H](O)[C@@H](O)[C@H](O[C@H]4[C@H](O)[C@@H](O)[C@@H](OP(=O)([O-])OCCC(C)CC/C=C(/C)CC/C=C(/C)CC/C=C(/C)CC/C=C(/C)CC/C=C(/C)CC/C=C(/C)CC/C=C(/C)CC/C=C(\C)CC/C=C(\C)CCCC(C)C)O[C@@H]4CO)O[C@@H]3C(=O)[O-])O[C@@H]2C(=O)[O-])O[C@@H]1C(=O)[O-]
- L-asparagine residue (MNXM7711; chebi:50347), C4H6N2O2*2, charge 0, SMILES [*]N[C@@H](CC(N)=O)C([*])=O

The same reaction in each source database:
- MetaCyc: methyl-O-4-beta-D-glucuronosyl-(1->4)-alpha-D-galacturonosyl-(1->4)-beta-D-glucuronosyl-(1->4)-alpha-D-glucosyl-(C55 omega-saturated dolichyl phosphate) + a [protein]-L-asparagine => omega-saturated C55 dolichol phosphate + an [H. volcanii protein]-L-asparagine-[tetrasaccharide] + H+
- ModelSEED: Protein-L-Asparagine + methyl-O-4-beta-D-GlcA-(1->4)-alpha-D-GalA-(1->4)-beta-D-GlcA-(1->4)-beta-D-Glc-DolP = H+ + omega-saturated C55 dolichol phosphate + N-tetrasaccharide-protein-H-volcanii

Names: dolichyl-phosphooligosaccharide-protein glycotransferase
EC numbers: 2.4.99.21 (dolichyl-phosphooligosaccharide-protein glycotransferase)
Source identifiers: MetaCyc RXN-16595, ModelSEED rxn44564
MetaNetX MNXR120223
